Organism: Homo sapiens

Regulation collected from pathway and interaction resources:
- FOXP3 (Forkhead box protein P3) regulates transcription of [this gene product] [HTRIdb; PMID 20554955]
- TP73 (Tumor protein p73) regulates transcription of [this gene product] [HTRIdb; PMID 21245298]

Intercellular roles and location: intracellular

Target: BTG4
Identifier: Q9NY30
Protein name: Protein BTG4